sp8b (ZFIN:ZDB-GENE-030131-3654)
GO-CAM causal activity model. Organism: Danio rerio.

Annotated activities:
- sp8b has double-stranded DNA binding [direct assay: PMID 15464585]
- sp8b acts causally upstream of or within positive regulation of fibroblast growth factor receptor signaling pathway [mutant phenotype: PMID 15358670]
- sp8b acts causally upstream of or within embryonic pectoral fin morphogenesis [mutant phenotype: PMID 15358670]